ANGPTL3: pathway-derived functional interactions
Reactome functional interaction network. Organism: Homo sapiens.

ANGPTL3 acts on [activation] FURIN, GPIHBP1, LPL, PCSK6.
ANGPTL3 is functionally linked, without direction, to [same complex, shared input] ANGPTL8, ITGAV, ITGB3.
ANGPTL3 is functionally linked, without direction, to [same reaction] ANGPTL4.